Organism: Homo sapiens
Source: CollecTRI2 (part 2 of 3)
Regulator class: DNA-binding transcription factor
Content: signed links from curated resources and from text mining of abstracts (ExTRI2); counts in brackets are statements of an increase or a decrease

Activated targets, continued:
- MAPT: ExTRI2 (3 up, 1 down); PMID 27149848, 27112200, 33371862
- MARCKSL1: ExTRI2 (3 up, 0 down); PMID 18687751
- MARCO: ExTRI2 (4 up, 0 down); PMID 32512637, 21490276, 22400915, 27671111
- MAT2A: ExTRI2; PMID 26418898, 32371093
- MCL1 (MCL1 apoptosis regulator, BCL2 family member): ExTRI2 (2 up, 0 down); PMID 8168110, 33261869
- MCM7: ExTRI2; PMID 37965327, 22739985
- MDM2: ExTRI2 (10 up, 1 down); PMID 21211512, 23476038, 36906190, 29153842, 33894310, 24040073, 29704532, 17602169
- ME1: ExTRI2 (4 up, 0 down); PMID 36724365, 36504353, 33619771, 36188472, 23710285
- MEPE (matrix extracellular phosphoglycoprotein): ExTRI2; PMID 33373776
- METAP2: ExTRI2; PMID 27023228
- MFN1 (mitofusin 1): ExTRI2; PMID 30756520
- MFN2: ExTRI2 (2 up, 0 down); PMID 30756520, 34921930, 31726083, 36963264
- MGMT: ExTRI2 (2 up, 0 down); PMID 33801310, 27845303
- MGST1: ExTRI2 (5 up, 0 down); PMID 33539732, 34143955, 36978937, 32509209, 29549163, 36615800, 38222654, 21216258
- MICU1: ExTRI2; PMID 34189138
- MICU2: ExTRI2; PMID 34189138
- MIR122: ExTRI2; PMID 30897343
- MIR1246: ExTRI2 (3 up, 0 down); PMID 29546425
- MIR125B1: ExTRI2 (2 up, 0 down); PMID 24176857, 34047481, 25323587
- MIR126: ExTRI2; PMID 26826707
- MIR1293: ExTRI2; PMID 30852137
- MIR140: ExTRI2 (2 up, 0 down); PMID 26300493
- MIR29A: ExTRI2 (2 up, 0 down); PMID 25283360
- MIR34A: ExTRI2 (4 up, 0 down); PMID 37210578, 37898661, 32142889, 26074776
- MIR34B: ExTRI2 (2 up, 0 down); PMID 37210578
- MMP2: ExTRI2 (10 up, 1 down); PMID 24028437, 33001278, 30885764, 29152067, 30076913, 31885483, 31308746, 37740817 and 2 more
- MMP7: ExTRI2; PMID 26699938
- MRC1: ExTRI2 (4 up, 1 down); PMID 36274148, 36852060, 36670978, 33872730
- MSH3: ExTRI2 (2 up, 1 down); PMID 26356271, 25264278, 27038543
- MSR1: ExTRI2 (2 up, 0 down); PMID 33242606, 34048809
- MSRA: ExTRI2; PMID 33479888
- MSRB1: ExTRI2; PMID 33479888
- MSRB2: ExTRI2; PMID 33479888
- MT1G: ExTRI2, SIGNOR (5 up, 0 down); PMID 39534872, 27015352, 27184800, 37171695
- MT2A (metallothionein 2A): ExTRI2; PMID 34679746, 30626739, 23947958
- MTF1: ExTRI2; PMID 31491970
- MTHFD1L: ExTRI2; PMID 28394261
- MTHFR: TRRUST, DoRothEA_A (2 up, 0 down); PMID 16551619
- MTOR: ExTRI2 (4 up, 3 down); PMID 27784786, 32450402, 35597499, 30852137, 35184380, 32760495, 23418358, 23585825 and 4 more
- MTR: ExTRI2; PMID 36990164
- MTRR: ExTRI2; PMID 32163604
- MUC1: ExTRI2; PMID 25701884
- MX1: ExTRI2; PMID 21549835
- MYOD1: ExTRI2 (2 up, 0 down); PMID 24613379, 25111334
- NAMPT: ExTRI2; PMID 36867945
- NANOG: ExTRI2 (2 up, 0 down); PMID 27020754, 32471175
- NBR1: ExTRI2; PMID 36810259
- NEIL2: ExTRI2 (2 up, 0 down); PMID 34329734, 22746536
- NES: ExTRI2 (2 up, 0 down); PMID 35353891
- NFE2: ExTRI2; PMID 36386168
- NGF: ExTRI2 (13 up, 1 down); PMID 21596795, 23954465, 30959808, 25224036, 21241747, 36703006, 30581534, 31396052
- NINJ2: ExTRI2; PMID 30442144
- NLRC4: ExTRI2; PMID 24798340
- NOS3 (nitric oxide synthase 3): ExTRI2 (7 up, 4 down); PMID 19797052, 33839695, 29854098, 22312316, 30928399, 31130510, 35158330, 26475037 and 3 more
- NOTCH1: ExTRI2 (7 up, 1 down); PMID 30809937, 34527171, 20628156, 26691854, 31927049, 37850827, 26003520, 25014792
- NOTCH3: ExTRI2 (2 up, 0 down); PMID 35137113, 33219226
- NOTCH4: ExTRI2; PMID 34763128
- NQO1 (NAD(P)H quinone dehydrogenase 1): ExTRI2, TRRUST, TFactS, GOA, SIGNOR, NTNU Curated, Pavlidis2021, DoRothEA_A (968 up, 50 down); PMID 11013233, 22459801, 11035254, 15574414, 39534872, 24024136, 8962164, 12947090 and 1468 more
- NQO2: ExTRI2, TFactS, GEREDB (6 up, 0 down); PMID 16545679, 23109674, 31428048, 31919413
- NR0B1: ExTRI2; PMID 28965760
- NR0B2: ExTRI2, GEREDB (7 up, 2 down); PMID 20930048, 19181614, 21504366, 32210977
- NR1I3: ExTRI2 (3 up, 0 down); PMID 23710285, 36005848, 8828015, 21281708
- NR3C1: ExTRI2, GEREDB (2 up, 2 down); PMID 15870285, 36100149, 20621462, 25892964, 26118597
- NRF1: ExTRI2 (12 up, 2 down); PMID 37816928, 18845810, 27094017, 30562963, 21051700, 31861550, 28863367, 22706709 and 7 more
- NSFL1C (NSFL1 cofactor): ExTRI2; PMID 27023228
- NTF3: ExTRI2; PMID 29765502
- NTRK2: ExTRI2; PMID 16325767
- NUP62: ExTRI2 (36 up, 6 down); PMID 28125038, 27821769, 33198234, 32509154, 28715145, 33136552, 23585825, 32000066 and 38 more
- OBP2A: ExTRI2; PMID 23710285
- OCLN: ExTRI2 (6 up, 0 down); PMID 33165199, 23748533, 33876343, 38061697, 36725287, 34795584
- ODC1 (ornithine decarboxylase 1): ExTRI2; PMID 22579641
- OGG1: ExTRI2 (11 up, 2 down); PMID 36528059, 21925250, 29540303, 23697596, 32587122, 28901448, 27611085, 24894866 and 1 more
- OLR1: ExTRI2; PMID 35299056, 33242606
- OSGIN1: ExTRI2, GEREDB (10 up, 0 down); PMID 17192422, 28807874, 24434148, 25523186, 36804807, 28181536, 36672226, 37778248
- OXR1: ExTRI2; PMID 31022673
- OXT: ExTRI2; PMID 30389922
- P4HB: ExTRI2; PMID 18249191
- PABPC1: ExTRI2; PMID 30063126
- PARK7: ExTRI2 (3 up, 0 down); PMID 30326282, 24030461, 18556627, 33476627, 29234413, 25895590
- PAX7: ExTRI2; PMID 24613379
- PCNA: ExTRI2, NTNU Curated (2 up, 2 down); PMID 22911891, 31671572, 28821430, 29126308, 35628208
- PDE4B: ExTRI2 (2 up, 0 down); PMID 34644617
- PDGFA: ExTRI2 (2 up, 0 down); PMID 27588483, 32059739
- PDK1: ExTRI2 (2 up, 0 down); PMID 31078780, 29416012
- PECAM1: ExTRI2 (2 up, 1 down); PMID 29621765, 36738479
- PGD: ExTRI2, SIGNOR (3 up, 0 down); PMID 22789539, 32336239, 37182554
- PGF: ExTRI2 (4 up, 0 down); PMID 31408727, 31389006
- PGP: ExTRI2 (8 up, 0 down); PMID 29793178, 32162545, 30679998, 35820659, 30243825, 33832418, 30929555, 29891588 and 2 more
- PHB2: ExTRI2 (3 up, 0 down); PMID 38077250, 28511966
- PHGDH: ExTRI2 (3 up, 0 down); PMID 32203214, 31546024, 34163028, 36403077, 26831078
- PHKA1: ExTRI2 (2 up, 0 down); PMID 27044864
- PIK3C3 (phosphatidylinositol 3-kinase catalytic subunit type 3): ExTRI2; PMID 24007566
- PINK1 (PTEN induced kinase 1): ExTRI2 (11 up, 0 down); PMID 26555609, 36791501, 36964576, 37660971, 36641049, 34921930, 36963264, 38142644 and 1 more
- PIR: ExTRI2, SIGNOR (7 up, 0 down); PMID 39534872, 24390086, 19593404, 35204145, 33373853, 25540678, 21801495, 32679705
- PIWIL2: ExTRI2; PMID 33042615
- PKM: ExTRI2 (2 up, 1 down); PMID 29275212, 29752288
- PLEKHO1 (pleckstrin homology domain containing O1): ExTRI2 (2 up, 0 down); PMID 33276097
- PLK2: ExTRI2; PMID 35842499
- POLA1: ExTRI2; PMID 37965327
- POLD3: ExTRI2 (2 up, 0 down); PMID 23689140
- POMP: ExTRI2 (2 up, 0 down); PMID 26483548, 34662812, 24895273
- PON1: ExTRI2 (2 up, 0 down); PMID 37627563, 28660014, 21199573
- PPARA: ExTRI2 (6 up, 4 down); PMID 35203398, 27311796, 36607234, 28601022, 33603948, 34116071, 32416500, 32655764 and 1 more
- PPARG: ExTRI2, GEREDB (39 up, 3 down); PMID 20224069, 34245611, 35150862, 20930048, 24039005, 23238296, 25451536, 34439474 and 33 more
- PPARGC1A: ExTRI2 (4 up, 1 down); PMID 37816928, 25268649, 34921930, 33294122, 28659586, 37059380, 28898431, 21454555 and 6 more
- PPAT (phosphoribosyl pyrophosphate amidotransferase): SIGNOR (2 up, 0 down); PMID 22789539
- PPP1R13L: ExTRI2; PMID 33332723
- PPT1: ExTRI2; PMID 33178040
- PRDX1: ExTRI2, GEREDB (30 up, 0 down); PMID 14673141, 27702566, 27696667, 35427872, 18084904, 17234762, 29941222, 25968070 and 32 more
- PRDX2: ExTRI2 (2 up, 0 down); PMID 20978343, 31257950, 23350650, 25068294, 31647720, 36139718
- PRDX3: ExTRI2 (4 up, 0 down); PMID 22016591, 23547261, 36144547, 25226504, 31229571
- PRDX5: ExTRI2 (8 up, 0 down); PMID 23244591, 38153050, 31828114, 19837157, 26037629, 23827113, 32738294, 16817890 and 7 more
- PRDX6: ExTRI2, GEREDB (7 up, 4 down); PMID 18973804, 33159299, 32784474, 29074861, 31569690, 23815338, 24917652, 35455944 and 6 more
- PREPL: ExTRI2; PMID 19575798
- PRKAA2: ExTRI2; PMID 33714136, 23266269
- PRKCA: ExTRI2; PMID 15629862
- PRKCD: ExTRI2; PMID 21512304, 28638475
- PRKDC: ExTRI2 (3 up, 0 down); PMID 33892113, 37076059
- PRL: ExTRI2 (28 up, 2 down); PMID 29964319, 32738332, 18687751, 26806302, 17935745, 17668877, 30030101, 35243748 and 8 more
- PROS1 (protein S): ExTRI2; PMID 38102596
- PRPS1: ExTRI2; PMID 36203561
- PRX: ExTRI2, NTNU Curated (3 up, 0 down); PMID 12745069, 34798428
- PSMA5 (proteasome 20S subunit alpha 5): ExTRI2 (6 up, 0 down); PMID 28806703, 28182008, 23108405, 27661668, 35121737
- PSMB5: ExTRI2 (10 up, 0 down); PMID 30762899, 30563490, 16723119, 14612418, 35121737, 20956535, 22959925, 31648402
- PSMB6: ExTRI2; PMID 22959925
- PSMD10: ExTRI2; PMID 27091842
- PSMD11: ExTRI2; PMID 35253427
- PSMD4: ExTRI2, GEREDB (5 up, 1 down); PMID 19734940, 27033953, 23108405, 28117105, 27661668, 29899863
- PSME3: ExTRI2; PMID 36659906
- PTGR1 (prostaglandin reductase 1): ExTRI2 (6 up, 0 down); PMID 27867096, 35093454, 27148819, 34861383, 33889302
- PTGS1: ExTRI2 (2 up, 0 down); PMID 33645524, 28383996
- PTK2B: ExTRI2; PMID 35411358
- PTPN13: ExTRI2; PMID 37723559
- PXDN: ExTRI2, SIGNOR (4 up, 0 down); PMID 29953917
- RAD51: ExTRI2 (3 up, 0 down); PMID 26133502, 37076059, 35624810
- RAPGEF5 (Rap guanine nucleotide exchange factor 5): ExTRI2 (2 up, 0 down); PMID 37265366
- RARB: ExTRI2; PMID 28601022
- RBPMS: ExTRI2; PMID 36400285
- RETNLB: ExTRI2; PMID 33872730
- RHOA: ExTRI2 (3 up, 0 down); PMID 27713154, 27378427
- RIGI: ExTRI2; PMID 21549835
- RMDN1: ExTRI2; PMID 31235589
- ROBO3: ExTRI2; PMID 32577056
- ROR1: ExTRI2; PMID 31992855
- RPS6KA1: ExTRI2; PMID 29339024
- RPS6KB1: ExTRI2 (3 up, 0 down); PMID 25222179, 29339024, 23585825, 34628069
- RUBCN: ExTRI2; PMID 36288210
- RUNX2: ExTRI2 (6 up, 4 down); PMID 27431005, 26369531, 24521946, 26346162, 25939783, 30264889, 25802132, 31432111 and 2 more
- RXRA: ExTRI2 (3 up, 0 down); PMID 22581777, 34617687, 28601022
- S100A8: ExTRI2; PMID 23165982
- S100A9: ExTRI2 (2 up, 0 down); PMID 23165982
- S100P (S100 calcium binding protein P): ExTRI2 (2 up, 0 down); PMID 26078391
- SAT1: ExTRI2, GEREDB (5 up, 0 down); PMID 12804587, 10419538, 9852135, 16647090, 21069338, 11256947, 12020345, 23943804 and 2 more
- SCN2A: ExTRI2 (2 up, 0 down); PMID 28224676
- SDC1: ExTRI2; PMID 32702509
- SDC4: ExTRI2; PMID 26307669
- SELP: ExTRI2; PMID 25564368
- SELPLG: ExTRI2; PMID 27977895
- SERPING1: ExTRI2; PMID 35982894
- SESN2: ExTRI2, NTNU Curated (33 up, 0 down); PMID 22749810, 31323261, 25637945, 31054940, 32407927, 23547261, 32194222, 24211276 and 13 more
- SFTPA1: ExTRI2; PMID 34245611, 6550722
- SHC1 (SHC adaptor protein 1): ExTRI2 (2 up, 0 down); PMID 24807908, 23689140
- SHH: ExTRI2 (3 up, 0 down); PMID 32061952, 36556306
- SHMT2: ExTRI2; PMID 32203214
- SHOX2: ExTRI2 (2 up, 0 down); PMID 36199421
- SIKE1: ExTRI2 (3 up, 0 down); PMID 32863207
- SIRT1: ExTRI2 (18 up, 4 down); PMID 29427626, 26866273, 34168078, 20974733, 26814705, 27317992, 25268649, 33285413 and 10 more
- SIRT3 (sirtuin 3): ExTRI2 (20 up, 2 down); PMID 35104011, 35434046, 35744945, 28687409, 30715550, 37793277, 28386112, 36333711 and 11 more
- SIRT4: ExTRI2; PMID 33222465
- SLC11A1: ExTRI2 (4 up, 0 down); PMID 33563837, 33879587
- SLC15A1: ExTRI2 (4 up, 0 down); PMID 24380877
- SLC16A1: ExTRI2; PMID 37891897, 28846107
- SLC17A5 (solute carrier family 17 member 5): ExTRI2 (2 up, 0 down); PMID 30630510, 32860734
- SLC1A1: ExTRI2 (7 up, 0 down); PMID 21593323, 31396052, 31190314, 32194376
- SLC25A25: ExTRI2; PMID 34617687
- SLC2A1: ExTRI2; PMID 36867945
- SLC30A1: ExTRI2; PMID 27256343, 27812191
- SLC30A3: ExTRI2; PMID 27812191
- SLC30A6: ExTRI2; PMID 27812191
- SLC30A7 (solute carrier family 30 member 7): ExTRI2; PMID 32949653
- SLC35A2: ExTRI2 (4 up, 0 down); PMID 21487034, 19474220, 31029908, 19144771
- SLC38A3: ExTRI2 (4 up, 1 down); PMID 29618784, 34681893
- SLC40A1: ExTRI2, SIGNOR (14 up, 9 down); PMID 39534872, 29212168, 37855941, 21303654, 32450168, 31423010, 20179090, 23630227 and 13 more
- SLC47A1 (solute carrier family 47 member 1): ExTRI2; PMID 35820659, 27480280
- SLC47A2 (solute carrier family 47 member 2): ExTRI2; PMID 28131833
- SLC4A11: ExTRI2 (6 up, 0 down); PMID 33744340, 35053313
- SLC4A4: ExTRI2 (2 up, 0 down); PMID 21725920
- SLC5A2 (solute carrier family 5 member 2): ExTRI2 (9 up, 1 down); PMID 33820760, 37760019
- SLC6A3: ExTRI2; PMID 16959318
- SLC7A11: ExTRI2, SIGNOR, GEREDB, NTNU Curated (94 up, 4 down); PMID 39534872, 12235164, 17113054, 25092871, 33069855, 33681224, 32601262, 35985562 and 115 more
- SLC7A5: ExTRI2; PMID 31396052
- SLCO1B1: ExTRI2 (3 up, 1 down); PMID 32738332, 28688954, 19181614, 25280775
- SLCO2B1: ExTRI2; PMID 21281708
- SLPI: ExTRI2, GEREDB (7 up, 0 down); PMID 16324149, 23195333, 26307669, 23051009, 32457102, 24503019, 22383093
- SMAD7: ExTRI2 (4 up, 1 down); PMID 28888052, 31059771, 37607604
- SMARCA4: ExTRI2; PMID 28749008
- SMPD1: ExTRI2 (3 up, 0 down); PMID 25762726
- SMURF1: ExTRI2; PMID 36810259
- SOD1 (superoxide dismutase 1): ExTRI2, TRRUST, SIGNOR (106 up, 6 down); PMID 22493435, 27197253, 27439473, 37497665, 36100149, 36682065, 36866538, 29234413 and 161 more
- SOD2: ExTRI2, TRRUST, SIGNOR (76 up, 9 down); PMID 22493435, 18769717, 33842406, 36193777, 27197253, 21787690, 29234413, 36321694 and 114 more
- SOD3: ExTRI2 (5 up, 1 down); PMID 34268687, 37624620, 23027624, 24894866, 23341968, 34800514, 34948245, 29020797 and 1 more
- SOST: ExTRI2; PMID 33373776
- SOX2: ExTRI2 (3 up, 0 down); PMID 30352880, 35353891, 23937621
- SOX9: ExTRI2 (8 up, 2 down); PMID 32682831, 35204144, 35081865, 30264889, 28670366
- SPTB: ExTRI2; PMID 24704207
- SQSTM1: ExTRI2, GEREDB, NTNU Curated, DoRothEA_A (53 up, 2 down); PMID 19762340, 17189831, 20452972, 25885653, 28617433, 26509433, 32195018, 24416372 and 49 more
- SRR: ExTRI2; PMID 32603878
- SRRT: ExTRI2; PMID 26404762
- SRXN1: ExTRI2, GEREDB, NTNU Curated (31 up, 0 down); PMID 19027064, 20826812, 37842750, 18769717, 32410268, 33547792, 32986742, 22016591 and 29 more
- STAT3 (signal transducer and activator of transcription 3): ExTRI2 (3 up, 2 down); PMID 28330870, 26846682, 35306369, 32210977, 32296328, 31547152
- STC2: ExTRI2; PMID 37866563
- SUCLG1: ExTRI2; PMID 15640523
- SULT1E1: ExTRI2 (4 up, 0 down); PMID 25922074, 32158360, 32449069, 36260680
- SYN1: ExTRI2; PMID 35917404
- SYNPO: ExTRI2; PMID 25200066
- SYP: ExTRI2 (3 up, 1 down); PMID 27189035, 32062019, 23623252
- TAF1: ExTRI2; PMID 29916549
- TALDO1: ExTRI2, SIGNOR (2 up, 0 down); PMID 22789539, 34152716, 25934285
- TCF3: ExTRI2; PMID 35029280
- TCF4: ExTRI2; PMID 35029280
- TDO2: ExTRI2; PMID 6550722
- TERT: ExTRI2 (3 up, 0 down); PMID 34716298, 27148686, 36307623
- TFAM: ExTRI2, NTNU Curated (12 up, 0 down); PMID 8108407, 36257219, 18666547, 12198131, 27094017, 17707600, 30899058, 33376579 and 6 more
- TFB2M: ExTRI2, SIGNOR (4 up, 0 down); PMID 15684387, 18666547
- TG: ExTRI2 (2 up, 0 down); PMID 7207866, 32689903, 32961913, 35988853, 31428048
- TGFA: ExTRI2; PMID 33916908
- TH: ExTRI2 (2 up, 0 down); PMID 31187328, 26648392
- TIGAR: ExTRI2 (3 up, 0 down); PMID 35163828, 36114745
- TIMP3: ExTRI2; PMID 34624146, 36499314
- TJP1: ExTRI2 (4 up, 3 down); PMID 33165199, 32419118, 33876343, 33534781, 38061697, 25807533, 36725287
- TKT: ExTRI2, SIGNOR (11 up, 1 down); PMID 22789539, 36829971, 27015836, 18633117, 26811478, 33049304, 33627789, 23109674 and 4 more
- TLR7: ExTRI2 (2 up, 0 down); PMID 29392496
- TMEM119: ExTRI2 (3 up, 0 down); PMID 36592659
- TNC (tenascin C): ExTRI2 (2 up, 0 down); PMID 23590302, 27717868
- TNFAIP3: ExTRI2 (7 up, 0 down); PMID 37399716, 34073293
- TNFSF13B: ExTRI2; PMID 34159680
- TOMM20: ExTRI2, GEREDB (2 up, 0 down); PMID 17300881
- TOMM70: ExTRI2 (4 up, 0 down); PMID 17167546, 18852034
- TP53BP1: ExTRI2 (2 up, 0 down); PMID 34606602, 23045680, 37850827
- TP73: ExTRI2 (4 up, 0 down); PMID 25071010
- TRDMT1 (tRNA aspartic acid methyltransferase 1): ExTRI2; PMID 26814705
- TREM2: ExTRI2 (4 up, 0 down); PMID 36316319, 36852060
- TRIB1: ExTRI2; PMID 35792272
- TRPA1: ExTRI2 (4 up, 0 down); PMID 29805077, 35158017, 8018185, 33567446
- TUG1: ExTRI2 (3 up, 0 down); PMID 31308746, 32717274
- TXN: ExTRI2, TFactS, GOA, SIGNOR, GEREDB, DoRothEA_A (63 up, 2 down); PMID 22492997, 18629308, 12660821, 11279008, 15521073, 15728556, 23413426, 17512463 and 78 more
- TXN2: ExTRI2 (2 up, 0 down); PMID 38071406, 26165190, 32198009
- TXNDC12: ExTRI2; PMID 38047088
- TXNRD1 (thioredoxin reductase 1): ExTRI2, TFactS, GEREDB, NTNU Curated, DoRothEA_A (37 up, 3 down); PMID 17942419, 15521073, 21596795, 23571756, 12949356, 37842750, 37676391, 26523793 and 53 more
- TXNRD2 (thioredoxin reductase 2): ExTRI2 (3 up, 1 down); PMID 26165190, 36569930
- TYMP: ExTRI2; PMID 24819505
- UBA7: ExTRI2; PMID 25649257
- UBC: ExTRI2; PMID 30186748
- UCP1: ExTRI2 (8 up, 1 down); PMID 33691909, 32443555, 12084707, 25843654, 26841864, 28277986
- UCP3: ExTRI2 (11 up, 0 down); PMID 23597505, 25843654, 25975984, 28231483
- UGT1A1: ExTRI2, GEREDB (48 up, 2 down); PMID 19719968, 25557030, 17259171, 29928229, 29945930, 36720308, 31035043, 23441843 and 32 more
- UGT1A10: ExTRI2 (3 up, 0 down); PMID 20053997, 25364403, 16620709
- UGT1A6: ExTRI2 (7 up, 0 down); PMID 19474220, 36000181, 34158350, 25545372, 26721360, 33711793, 30030101, 18028974 and 3 more
- UGT1A8: ExTRI2 (3 up, 0 down); PMID 20053997, 16620709, 25364403
- UGT2B7 (UDP glucuronosyltransferase family 2 member B7): ExTRI2, TRRUST (2 up, 0 down); PMID 18622263
- UHRF1: ExTRI2; PMID 36510823
- ULK1: ExTRI2; PMID 25268649, 27427974
- UPP1 (uridine phosphorylase 1): ExTRI2; PMID 32907836
- UQCRC2: ExTRI2; PMID 33719895
- USP14 (ubiquitin specific peptidase 14): ExTRI2; PMID 37229827
- USP5: ExTRI2; PMID 34423867
- VAMP8: ExTRI2; PMID 36724221
- VEGFA (vascular endothelial growth factor A): ExTRI2, NTNU Curated (58 up, 13 down); PMID 20185790, 33001278, 26105878, 30180849, 29621765, 29268703, 24098549, 23404377 and 46 more
- VEGFD (vascular endothelial growth factor D): ExTRI2; PMID 25340789
- VPS41: ExTRI2; PMID 35143833
- VPS52: ExTRI2; PMID 20887713
- VWF: ExTRI2 (2 up, 0 down); PMID 35422193
- WFS1: ExTRI2 (2 up, 0 down); PMID 34495404
- WNT5A: ExTRI2 (2 up, 0 down); PMID 25576674, 36867945
- XAF1: ExTRI2; PMID 35902580
- XBP1: ExTRI2; PMID 31861550
- XDH: ExTRI2; PMID 29414774
- XRCC1: ExTRI2; PMID 34175407
- XRCC5: ExTRI2; PMID 35071747
- YAP1: ExTRI2 (4 up, 0 down); PMID 37372043, 29248722, 37850827, 33456997, 35141161, 32101771
- ZEB1: ExTRI2 (2 up, 0 down); PMID 31329868, 35921555

Repressed targets (336):
- AADAC: ExTRI2; PMID 22429928
- ABCG5: ExTRI2 (0 up, 2 down); PMID 34767876, 32738332
- ABCG8: ExTRI2; PMID 32738332
- ACACA: ExTRI2 (0 up, 3 down); PMID 27311796, 36607234, 18281592, 29309075
- ACE2: ExTRI2 (1 up, 9 down); PMID 29211853, 32722164, 32511372, 32545518, 34054222, 32577056, 33817822, 8250063
- ACLY: ExTRI2; PMID 20399915
- ACOX1 (acyl-CoA oxidase 1): ExTRI2 (1 up, 1 down); PMID 22591204, 37567517
- ACSL4: ExTRI2; PMID 36432569, 38178661
- ACTA1: ExTRI2 (2 up, 5 down); PMID 33579280, 34046979, 35908888, 35276128, 36333557
- ACTA2: ExTRI2 (3 up, 6 down); PMID 19647758, 23056222, 20096777, 27614871, 37862331, 26494449, 31449784
- ACTG2: ExTRI2 (0 up, 5 down); PMID 29946261, 25776510, 23056222, 20096777, 25500203
- ADAM10: ExTRI2; PMID 34624146
- ADGRE1: ExTRI2 (0 up, 2 down); PMID 18566435, 19908287
- AGER: ExTRI2 (0 up, 3 down); PMID 29495397, 28254022, 35328415, 30013476
- AGTR1 (angiotensin II receptor type 1): ExTRI2 (0 up, 2 down); PMID 33841636
- AIF1 (allograft inflammatory factor 1): ExTRI2; PMID 21882243
- ALDH1A1: ExTRI2 (4 up, 2 down); PMID 28671577, 37115197, 37053033, 22740640, 30166520
- ALPP: ExTRI2; PMID 26369531
- AMBP: ExTRI2 (1 up, 1 down); PMID 23766848, 32823731
- ANXA5: ExTRI2 (0 up, 2 down); PMID 26658309, 33354277
- APAF1: ExTRI2; PMID 27016073
- APC: ExTRI2; PMID 22911891
- APEX1: ExTRI2; PMID 34126181
- APOB: ExTRI2; PMID 25451536, 35204234
- APP: ExTRI2 (2 up, 10 down); PMID 29905772, 31164420, 34699582, 20026169, 30461032, 32454936, 35122564, 19844776 and 2 more
- AQP4: ExTRI2 (0 up, 3 down); PMID 32170572, 35837771, 31382635
- ARHGAP1: ExTRI2; PMID 30198307
- ASAH1: ExTRI2; PMID 36738240
- ATF6: ExTRI2 (1 up, 1 down); PMID 34923041, 31861550
- ATOH1: ExTRI2 (0 up, 3 down); PMID 32896624
- ATP2A2: ExTRI2 (3 up, 1 down); PMID 26475037, 36700398
- BACE1: ExTRI2 (1 up, 10 down); PMID 31164420, 35935875, 34282704, 35665898, 36745251
- BACH1: ExTRI2, NTNU Curated (5 up, 4 down); PMID 21812759, 37919861, 35242279, 23974919, 33301881, 32760724, 37010133, 36139853 and 1 more
- BAK1: ExTRI2; PMID 22678742
- BAX: ExTRI2 (7 up, 14 down); PMID 31443330, 29424794, 37740817, 28010924, 23275004, 36290604, 30569096, 30638057 and 23 more
- BBC3: ExTRI2; PMID 31345023, 24012673
- BCL11B: ExTRI2; PMID 37249312
- BGLAP: ExTRI2, NTNU Curated (2 up, 6 down); PMID 16613847, 26369531, 25096517, 24521946, 21406003
- BGN (biglycan): ExTRI2; PMID 28525375
- BRD4: ExTRI2; PMID 37699016
- C3: ExTRI2; PMID 24440594
- CA9: ExTRI2; PMID 23930677
- CALCA: ExTRI2; PMID 33833406
- CALR: ExTRI2; PMID 32309436
- CASP1: ExTRI2 (4 up, 12 down); PMID 38087170, 36641891, 33713981, 30835941, 38203528, 27308893, 34858398, 34844623 and 8 more
- CASP12: ExTRI2 (0 up, 3 down); PMID 34923041, 32309436, 37254290
- CASP3: ExTRI2 (4 up, 18 down); PMID 21293924, 31443330, 29424794, 30008889, 37740817, 34923041, 31217836, 36978962 and 20 more
- CASP9: ExTRI2 (1 up, 1 down); PMID 37740817, 30594636, 30697271
- CASR: ExTRI2; PMID 32234613
- CCL11: ExTRI2; PMID 23061798
- CCL15: ExTRI2; PMID 29634345
- CCL2 (C-C motif chemokine ligand 2): ExTRI2, GEREDB (3 up, 18 down); PMID 16339837, 28886135, 7208566, 35071413, 23341579, 29940171, 26222138, 26402697 and 8 more
- CCL22: ExTRI2; PMID 30913518
- CCL5: ExTRI2; PMID 37800344
- CCN2: ExTRI2 (1 up, 2 down); PMID 31325292, 33343802, 30800209
- CCNA2: ExTRI2; PMID 25524062
- CCNT2: ExTRI2 (1 up, 1 down); PMID 33600051
- CD38: ExTRI2 (0 up, 2 down); PMID 30913518
- CD44: ExTRI2 (0 up, 3 down); PMID 31029908, 34951143
- CD80: ExTRI2 (1 up, 3 down); PMID 18802057, 36852060, 19805484, 31831714
- CD86: ExTRI2 (0 up, 2 down); PMID 18802057, 19805484
- CDH1: ExTRI2 (7 up, 11 down); PMID 26226105, 26845617, 24028437, 28402268, 32419118, 31329868, 33643931, 34178646 and 7 more
- CDH2: ExTRI2 (1 up, 4 down); PMID 34178646, 28402268, 33126057, 32419118, 33737068, 36734286
- CDK1: ExTRI2 (1 up, 1 down); PMID 26503118, 25524062
- CDKN1A: ExTRI2 (9 up, 9 down); PMID 29486183, 17168675, 22025779, 31671572, 36377871, 17602169, 32317087, 30235892 and 11 more
- CDKN2A (cyclin dependent kinase inhibitor 2A): ExTRI2 (0 up, 2 down); PMID 31606066, 32661200, 26388957, 35929187
- CES3: ExTRI2; PMID 26179144
- CHI3L1 (chitinase 3 like 1): ExTRI2; PMID 34466014
- CLDN1: ExTRI2 (1 up, 2 down); PMID 37734479, 32419118, 34795584
- CLDN2: ExTRI2; PMID 37393618
- CLOCK: ExTRI2; PMID 29481323
- COL1A1: ExTRI2; PMID 26747300
- COL1A2: ExTRI2; PMID 30597920
- COL3A1: ExTRI2; PMID 26747300
- COX17 (cytochrome c oxidase copper chaperone COX17): ExTRI2, GEREDB (2 up, 1 down); PMID 11997103
- COX4I1: ExTRI2 (1 up, 1 down); PMID 16516409, 23676441, 10337626
- CRP: ExTRI2; PMID 34356477
- CSF2: ExTRI2 (1 up, 1 down); PMID 27050800, 33096811
- CTNNB1 (catenin beta 1): ExTRI2 (4 up, 3 down); PMID 27477297, 36209041, 31760226, 32795642, 33534781, 28736239, 27477809

Regulator: NFE2L2 (NFE2 like bZIP transcription factor 2)
